ModelSEED biochemistry: reactions without an EC number (Primary Database) (part 52 of 108)

21104 reactions.

Farnesyldiphosphate => PPi + (E,R)-alpha-bisabolene
  25436, rxn49683; Rhea 25436, 25437, 25438, 25439
Farnesyldiphosphate => PPi + (+)-guaia-6,9-diene
  25448, rxn49684; Rhea 25448, 25449, 25450, 25451
Farnesyldiphosphate => PPi + germacrene A
  25452, rxn49685; Rhea 25452, 25453, 25454, 25455
Farnesyldiphosphate => PPi + gamma-humulene
  25456, rxn49686; Rhea 25456, 25457, 25458, 25459
Geranyldiphosphate => PPi + beta-Phellandrene
  25504, rxn49687; Rhea 25504, 25505, 25506, 25507
Tropine + an acyl-CoA <=> CoA + O-acyltropine
  25516, rxn49688; Rhea 25516, 25517, 25518, 25519
Pseudotropine + an acyl-CoA <=> CoA + O-acylpseudotropine
  25520, rxn49689; Rhea 25520, 25521, 25522, 25523
H2O + N-acetyl-4-O-acetylneuraminate => Acetate + H+ + Neu5Ac
  25564, rxn49690; dG'0 -8.6 +/- 0.7 kcal/mol (eQuilibrator); Rhea 25564, 25565, 25566, 25567
NADP + D-threo-Isocitric acid <=> NADPH + H+ + (S)-oxalosuccinate
  25588, rxn49691; dG'0 6.4 +/- 0.3 kcal/mol (eQuilibrator); Rhea 25588, 25589, 25590, 25591
geranylgeranyl diphosphate => H+ + Halima-5(6),13-dien-15-yl diphosphate
  25621, rxn49692; Rhea 25621, 25622, 25623, 25624
O2 + Pulegone + reduced [NADPH--hemoprotein reductase] <=> 2 H2O + H+ + (+)-Menthofuran + oxidized [NADPH--hemoprotein reductase]
  25658, rxn49693; Rhea 25658, 25659, 25660, 25661; not balanced as written (CPDFORMERROR)
Geranyldiphosphate => PPi + alpha-Pinene
  25662, rxn49694; Rhea 25662, 25663, 25664, 25665
Geranyldiphosphate <=> PPi + beta-Pinene
  25666, rxn49695; Rhea 25666, 25667, 25668, 25669
ATP + phosphoserine + tRNA(Cys) <=> PPi + AMP + O-phospho-L-seryl-tRNA(Cys)
  25678, rxn49696; Rhea 25678, 25679, 25680, 25681; not balanced as written (CPDFORMERROR)
O2 + Dihomomethionine + reduced [NADPH--hemoprotein reductase] <=> H2O + 2 H+ + N-hydroxydihomomethionine + oxidized [NADPH--hemoprotein reductase]
  25682, rxn49697; Rhea 25682, 25683, 25684, 25685; not balanced as written (CPDFORMERROR)
H+ + H2S + O-phospho-L-seryl-tRNA(Cys) <=> Phosphate + L-Cysteinyl-tRNA(Cys)
  25686, rxn49698; Rhea 25686, 25687, 25688, 25689; not balanced as written (CPDFORMERROR)
O2 + N-hydroxydihomomethionine + reduced [NADPH--hemoprotein reductase] <=> H2O + H+ + N,N-dihydroxydihomomethionine + oxidized [NADPH--hemoprotein reductase]
  25702, rxn49699; Rhea 25702, 25703, 25704, 25705; not balanced as written (CPDFORMERROR)
O2 + Trihomomethionine + reduced [NADPH--hemoprotein reductase] <=> H2O + 2 H+ + N-hydroxytrihomomethionine + oxidized [NADPH--hemoprotein reductase]
  25711, rxn49700; Rhea 25711, 25712, 25713, 25714; not balanced as written (CPDFORMERROR)
O2 + N-hydroxytrihomomethionine + reduced [NADPH--hemoprotein reductase] <=> H2O + H+ + N, N-dihydroxytrihomomethionine + oxidized [NADPH--hemoprotein reductase]
  25715, rxn49701; Rhea 25715, 25716, 25717, 25718; not balanced as written (CPDFORMERROR)
O2 + Tetrahomomethionine + reduced [NADPH--hemoprotein reductase] <=> H2O + 2 H+ + N-hydroxy-tetrahomomethionine + oxidized [NADPH--hemoprotein reductase]
  25723, rxn49702; Rhea 25723, 25724, 25725, 25726; not balanced as written (CPDFORMERROR)
O2 + N-hydroxy-tetrahomomethionine + reduced [NADPH--hemoprotein reductase] <=> H2O + H+ + N, N-dihydroxy-tetrahomomethionine + oxidized [NADPH--hemoprotein reductase]
  25727, rxn49703; Rhea 25727, 25728, 25729, 25730; not balanced as written (CPDFORMERROR)
O2 + Pentahomomethionine + reduced [NADPH--hemoprotein reductase] <=> H2O + 2 H+ + N-hydroxy-L-pentahomomethionine + oxidized [NADPH--hemoprotein reductase]
  25735, rxn49704; Rhea 25735, 25736, 25737, 25738; not balanced as written (CPDFORMERROR)
O2 + N-hydroxy-L-pentahomomethionine + reduced [NADPH--hemoprotein reductase] <=> H2O + H+ + N,N-dihydroxypentahomomethionine + oxidized [NADPH--hemoprotein reductase]
  25739, rxn49705; Rhea 25739, 25740, 25741, 25742; not balanced as written (CPDFORMERROR)
O2 + Hexahomomethionine + reduced [NADPH--hemoprotein reductase] <=> H2O + 2 H+ + N-hydroxyhexahomomethioniate + oxidized [NADPH--hemoprotein reductase]
  25747, rxn49706; Rhea 25747, 25748, 25749, 25750; not balanced as written (CPDFORMERROR)
O2 + N-hydroxyhexahomomethioniate + reduced [NADPH--hemoprotein reductase] <=> H2O + H+ + N,N-dihydroxyhexahomomethioniate + oxidized [NADPH--hemoprotein reductase]
  25751, rxn49707; Rhea 25751, 25752, 25753, 25754; not balanced as written (CPDFORMERROR)
NAD + D-erythro-3-Methylmalate <=> NADH + H+ + 3-carboxy-2-oxobutanoate
  25763, rxn49708; dG'0 6.4 +/- 0.3 kcal/mol (eQuilibrator); Rhea 25763, 25764, 25765, 25766
H+ + 3-carboxy-2-oxobutanoate => CO2 + 2-Oxobutyrate
  25767, rxn49709; dG'0 -3.1 +/- 1.0 kcal/mol (Group contribution); Rhea 25767, 25768, 25769, 25770
O2 + 2 H+ + Ceramide II + Donor-H2 <=> 2 H2O + Sulfur-Acceptors + 4-Hydroxysphing-8E-enine-ceramides
  25828, rxn49710; Rhea 25828, 25829, 25830, 25831; not balanced as written (CI:-2)
NAD + (4S,6S)-cis-Carveol <=> NADH + H+ + (+)-(S)-Carvone
  25848, rxn49711; dG'0 2.2 +/- 0.4 kcal/mol (eQuilibrator); Rhea 25848, 25849, 25850, 25851
O2 + 2 H+ + an 11,12-saturated fatty acyl-CoA + 2 Fe(II)-[cytochrome b5] <=> 2 H2O + Cis-Delta-11-acyl-CoAs + 2 Fe(III)-[cytochrome b5]
  25852, rxn49712; Rhea 25852, 25853, 25854, 25855; not balanced as written (CPDFORMERROR)
O2 + 2 H+ + Oleoyl-CoA + 2 Fe(II)-[cytochrome b5] <=> 2 H2O + Linoleoyl-CoA + 2 Fe(III)-[cytochrome b5]
  25856, rxn49713; Rhea 25856, 25857, 25858, 25859; not balanced as written (CPDFORMERROR)
H2O + O2 + N1-Acetylspermidine => H2O2 + 1,3-Propanediamine + N4-Acetylaminobutanal
  25864, rxn49714; Rhea 25864, 25865, 25866, 25867
H2O2 + Pyridine => H2O + Pyridine oxide
  25872, rxn49715; Rhea 25872, 25873, 25874, 25875
O2 + an alditol <=> H2O2 + an aldose
  25908, rxn49716; Rhea 25908, 25909, 25910, 25911; not balanced as written (CPDFORMERROR)
H2O + Sulfur-Acceptors + quinolin-5-ol <=> 2 H+ + Donor-H2 + 5-hydroxyquinolin-2(1H)-one
  25912, rxn49717; Rhea 25912, 25913, 25914, 25915; not balanced as written (CI:2)
H2O + Sulfur-Acceptors + quinolin-6-ol <=> 2 H+ + Donor-H2 + 6-hydroxyquinolin-2(1H)-one
  25916, rxn49718; Rhea 25916, 25917, 25918, 25919; not balanced as written (CI:2)
H2O + Sulfur-Acceptors + quinolin-7-ol <=> 2 H+ + Donor-H2 + 7-hydroxyquinolin-2(1H)-one
  25920, rxn49719; Rhea 25920, 25921, 25922, 25923; not balanced as written (CI:2)
H2O + 8-Hydroxyquinoline + Sulfur-Acceptors <=> 2 H+ + Quinolin-2,8-diol + Donor-H2
  25924, rxn49720; Rhea 25924, 25925, 25926, 25927; not balanced as written (CI:2)
H2O + 3-methyl-1-benzazine + Sulfur-Acceptors <=> 2 H+ + 3-Methyl-quinolin-2-ol + Donor-H2
  25928, rxn49721; Rhea 25928, 25929, 25930, 25931; not balanced as written (CI:2)
H2O + Sulfur-Acceptors + 4-methylquinoline <=> 2 H+ + Donor-H2 + 4-methylquinolin-2(1H)-one
  25932, rxn49722; Rhea 25932, 25933, 25934, 25935; not balanced as written (CI:2)
H2O + Sulfur-Acceptors + 8-methylquinoline <=> 2 H+ + Donor-H2 + 8-methylquinolin-2(1H)-one
  25936, rxn49723; Rhea 25936, 25937, 25938, 25939; not balanced as written (CI:2)
H2O + Sulfur-Acceptors + 8-choloroquinoline <=> 2 H+ + Donor-H2 + 8-chloroquinolin-2(1H)-one
  25940, rxn49724; Rhea 25940, 25941, 25942, 25943; not balanced as written (CI:2)
CTP + a 1,2-diacyl-sn-glycerol <=> H+ + CDP + a 1,2-diacyl-sn-glycero-3-phosphate
  25948, rxn49725; Rhea 25948, 25949, 25950, 25951
NADP + Benzoin <=> NADPH + H+ + Benzil
  25960, rxn49726; dG'0 6.4 +/- 0.3 kcal/mol (eQuilibrator); Rhea 25960, 25961, 25962, 25963
O2 + 2 H+ + epi-Isozizaene + 2 reduced [2Fe-2S]-[ferredoxin] <=> H2O + (5S)-Albaflavenol + 2 oxidized [2Fe-2S]-[ferredoxin]
  25976, rxn49727; Rhea 25976, 25977, 25978, 25979; not balanced as written (CPDFORMERROR)
O2 + 2 H+ + (5S)-Albaflavenol + 2 reduced [2Fe-2S]-[ferredoxin] <=> 2 H2O + Albaflavenone + 2 oxidized [2Fe-2S]-[ferredoxin]
  25980, rxn49728; Rhea 25980, 25981, 25982, 25983; not balanced as written (CPDFORMERROR)
O2 + 2 H+ + epi-Isozizaene + 2 reduced [2Fe-2S]-[ferredoxin] <=> H2O + (5R)-Albaflavenol + 2 oxidized [2Fe-2S]-[ferredoxin]
  25984, rxn49729; Rhea 25984, 25985, 25986, 25987; not balanced as written (CPDFORMERROR)
O2 + 2 H+ + (5R)-Albaflavenol + 2 reduced [2Fe-2S]-[ferredoxin] <=> 2 H2O + Albaflavenone + 2 oxidized [2Fe-2S]-[ferredoxin]
  25988, rxn49730; Rhea 25988, 25989, 25990, 25991; not balanced as written (CPDFORMERROR)
UDPgalacturonate + di-trans,nona-cis-dodecaprenyl phosphate <=> UDP + beta-D-galacturonosyl di-trans,nona-cis-dodecaprenyl phosphate
  26006, rxn49731; Rhea 26006, 26007, 26008, 26009
H2O + NAD + 2-Amino-3,7-dideoxy-D-threo-hept-6-ulosonic acid <=> NADH + NH3 + H+ + 3,7-dideoxy-D-threo-hepto-2,6-diuolosonate
  26010, rxn49732; dG'0 8.4 +/- 0.5 kcal/mol (eQuilibrator); Rhea 26010, 26011, 26012, 26013
3,7-dideoxy-D-threo-hepto-2,6-diuolosonate => 5-Dehydroquinate
  26014, rxn49733; Rhea 26014, 26015, 26016, 26017
O2 + H+ + 2 Flaviolin + 2 reduced [2Fe-2S]-[ferredoxin] <=> 2 H2O + 3,3'-Biflaviolin + 2 oxidized [2Fe-2S]-[ferredoxin]
  26031, rxn49734; Rhea 26031, 26032, 26033, 26034; not balanced as written (CPDFORMERROR)
O2 + H+ + 2 Flaviolin + 2 reduced [2Fe-2S]-[ferredoxin] <=> 2 H2O + 3,8'-biflaviolin + 2 oxidized [2Fe-2S]-[ferredoxin]
  26035, rxn49735; Rhea 26035, 26036, 26037, 26038; not balanced as written (CPDFORMERROR)
Acetyl-CoA + Neu5Ac <=> CoA + N-acetyl-9-O-acetylneuraminate
  26043, rxn49736; dG'0 -0.1 +/- 0.7 kcal/mol (eQuilibrator); Rhea 26043, 26044, 26045, 26046
O2 + Glyceocarpin + reduced [NADPH--hemoprotein reductase] <=> 2 H2O + H+ + (-)-Glyceollin II + oxidized [NADPH--hemoprotein reductase]
  26047, rxn49737; Rhea 26047, 26048, 26049, 26050; not balanced as written (CPDFORMERROR)
O2 + Glyceocarpin + reduced [NADPH--hemoprotein reductase] <=> 2 H2O + H+ + Glyceollin III + oxidized [NADPH--hemoprotein reductase]
  26051, rxn49738; Rhea 26051, 26052, 26053, 26054; not balanced as written (CPDFORMERROR)
H+ + Methanamine + Co(I)-[methylamine-specific corrinoid protein] <=> NH3 + methyl-Co(III)-[methylamine-specific corrinoid protein]
  26059, rxn49739; Rhea 26059, 26060, 26061, 26062; not balanced as written (CPDFORMERROR)
ATP + hygromycin B <=> ADP + H+ + 4-O-phosphohygromycin B
  26064, rxn49740; dG'0 1.2 +/- 0.4 kcal/mol (eQuilibrator); Rhea 26064, 26065, 26066, 26067
NADPH + O2 + H+ + Limonene => H2O + NADP + Limonene-1-2-epoxides
  26085, rxn49741; Rhea 26085, 26086, 26087, 26088
NADH + O2 + H+ + Limonene => H2O + NAD + Limonene-1-2-epoxides
  26089, rxn49742; Rhea 26089, 26090, 26091, 26092
NADH + O2 + H+ + (+)-Limonene => H2O + NAD + Limonene-1-2-epoxides
  26093, rxn49743; Rhea 26093, 26094, 26095, 26096
NADPH + O2 + H+ + (+)-Limonene => H2O + NADP + Limonene-1-2-epoxides
  26097, rxn49744; Rhea 26097, 26098, 26099, 26100
H2O + Farnesyldiphosphate <=> PPi + epi-cedrol
  26115, rxn49745; Rhea 26115, 26116, 26117, 26118
H2O + 1-Hydroxy-2-methyl-2-butenyl 4-diphosphate + 2 oxidized [2Fe-2S]-[ferredoxin] <=> H+ + 2-C-methyl-D-erythritol2-4-cyclodiphosphate + 2 reduced [2Fe-2S]-[ferredoxin]
  26119, rxn49746; Rhea 26119, 26120, 26121, 26122; not balanced as written (CPDFORMERROR)
4--1-D-Ribitylamino-5-aminouracil + (2S)-2-hydroxy-3-oxobutyl phosphate => 2 H2O + Phosphate + 6-7-Dimethyl-8--1-D-ribityllumazine
  26152, rxn49747; Rhea 26152, 26153, 26154, 26155
NADP + D-Mannose <=> NADPH + H+ + D-glucosone
  26156, rxn49748; dG'0 8.0 +/- 0.5 kcal/mol (eQuilibrator); Rhea 26156, 26157, 26158, 26159
O2 + 2 H+ + Echinenone + Donor-H2 <=> H2O + Sulfur-Acceptors + 3,4-didehydroisozeaxanthin
  26164, rxn49749; Rhea 26164, 26165, 26166, 26167; not balanced as written (CI:-2)
H2O + 1-O-(2-Acetamido-2-deoxy-alpha-D-glucopyranosyl)-1D-myo-inositol 3-phosphate => Phosphate + 1-O-[2-(Acetylamino)-2-deoxy-alpha-D-glucopyranosyl]-D-myo-Inositol
  26184, rxn49750; dG'0 -5.2 +/- 0.4 kcal/mol (eQuilibrator); Rhea 26184, 26185, 26186, 26187
O2 + Abietadiene + reduced [NADPH--hemoprotein reductase] <=> H2O + H+ + Abietol + oxidized [NADPH--hemoprotein reductase]
  26217, rxn49751; Rhea 26217, 26218, 26219, 26220; not balanced as written (CPDFORMERROR)
2 O2 + Abietol + 2 reduced [NADPH--hemoprotein reductase] <=> 3 H2O + 3 H+ + Abietate + 2 oxidized [NADPH--hemoprotein reductase]
  26221, rxn49752; Rhea 26221, 26222, 26223, 26224; not balanced as written (CPDFORMERROR)
3 NADPH + 2 H+ + geranylgeranyl diphosphate => 3 NADP + Phytyl diphosphate
  26229, rxn49753; Rhea 26229, 26230, 26231, 26232
O2 + Geranylgeraniol + reduced [NADPH--hemoprotein reductase] <=> H2O + H+ + Plaunotol + oxidized [NADPH--hemoprotein reductase]
  26233, rxn49754; Rhea 26233, 26234, 26235, 26236; not balanced as written (CPDFORMERROR)
geranylgeranyl diphosphate => PPi + H+ + Elisabethatriene
  26241, rxn49755; Rhea 26241, 26242, 26243, 26244
geranylgeranyl diphosphate => PPi + H+ + Fusicocca-2,10(14)-diene
  26245, rxn49756; Rhea 26245, 26246, 26247, 26248
NADPH + O2 + H+ + Levopimarinol => 2 H2O + NADP + Levopimarinal
  26249, rxn49757; Rhea 26249, 26250, 26251, 26252
NADPH + O2 + H+ + Isopimaradienol => 2 H2O + NADP + Isopimaradienal
  26253, rxn49758; Rhea 26253, 26254, 26255, 26256
NADPH + O2 + H+ + dehydroabietadienol => 2 H2O + NADP + dehydroabietadienal
  26257, rxn49759; Rhea 26257, 26258, 26259, 26260
H2O + NADP + Isopimaradienal => NADPH + 2 H+ + Isopimaric acid
  26261, rxn49760; dG'0 -8.6 +/- 0.4 kcal/mol (eQuilibrator); Rhea 26261, 26262, 26263, 26264
H2O + NADP + dehydroabietadienal <=> NADPH + 2 H+ + Dehydroabietate
  26265, rxn49761; Rhea 26265, 26266, 26267, 26268
3 H+ + Co-precorrin-2 <=> Co2+ + Precorrin 2
  26269, rxn49762; Rhea 26269, 26270, 26271, 26272
H2O + Cobalt-precorrin 5A <=> H+ + Acetaldehyde + Co-precorrin-5B
  26281, rxn49763; Rhea 26281, 26282, 26283, 26284
S-Adenosyl-L-methionine + Co-precorrin-5B <=> S-Adenosyl-homocysteine + H+ + Cobalt-precorrin 6
  26285, rxn49764; Rhea 26285, 26286, 26287, 26288
1-deoxy-D-xylulose5-phosphate + Iminoglycine + [sulfur-carrier protein ThiS]-C-terminal Gly-NH-CH2-C(O)SH <=> 2 H2O + 2 H+ + 2-[(2R,5Z)-2-Carboxy-4-methylthiazol-5(2H)-ylidene]ethyl phosphate + [sulfur-carrier protein ThiS]-C-terminal Gly-Gly
  26297, rxn49765; Rhea 26297, 26298, 26299, 26300; not balanced as written (CPDFORMERROR)
H2O + cyclic pyranopterin phosphate + 2 [molybdopterin-synthase sulfur-carrier protein]-C-terminal Gly-NH-CH2-C(O)SH <=> 4 H+ + Molybdopterin + 2 [molybdopterin-synthase sulfur-carrier protein]-C-terminal Gly-Gly
  26333, rxn49766; Rhea 26333, 26334, 26335, 26336; not balanced as written (CPDFORMERROR)
trdox + prostamide F2alpha <=> thioredoxin-dithiol + prostamide H2
  26373, rxn49767; Rhea 26373, 26374, 26375, 26376; not balanced as written (CPDFORMERROR)
GTP => PPi + cyclic pyranopterin phosphate
  26377, rxn49768; Rhea 26377, 26378, 26379, 26380
H2O + O2 + a secondary aliphatic amine <=> H2O2 + Aralkylamine + an_aldehyde
  26414, rxn49769; Rhea 26414, 26415, 26416, 26417
O2 + 3beta-hydroxy-8'-apo-beta-carotenal => all-trans-3-Hydroxyretinal + (2E,4E,6E)-2,6-Dimethylocta-2,4,6-trienedial
  26418, rxn49770; Rhea 26418, 26419, 26420, 26421
Adenosine 3-5-bisphosphate + H+ + thyroxine sulfate => 3-phosphoadenylylsulfate + T4
  26422, rxn49771; Rhea 26422, 26423, 26424, 26425
H2O + Copalyl diphosphate <=> PPi + phyllocladan-16alpha-ol
  26430, rxn49772; Rhea 26430, 26431, 26432, 26433
Ethanol + a ubiquinone <=> Acetaldehyde + a ubiquinol
  26442, rxn49773; Rhea 26442, 26443, 26444, 26445; not balanced as written (CPDFORMERROR)
O2 + Nitroethane + FMNH2 => H2O + FMN + Acetaldehyde + Nitrite
  26458, rxn49774; Rhea 26458, 26459, 26460, 26461
S-Adenosyl-L-methionine + a 2-demethylmenaquinone <=> S-Adenosyl-homocysteine + H+ + a menaquinone
  26466, rxn49775; Rhea 26466, 26467, 26468, 26469; not balanced as written (CPDFORMERROR)
H+ + 1-4-Dihydroxy-2-naphthoate + an all-trans-polyprenyl diphosphate <=> CO2 + PPi + a 2-demethylmenaquinol
  26478, rxn49776; Rhea 26478, 26479, 26480, 26481; not balanced as written (CPDFORMERROR)
DMAPP + adenosine(37) in tRNA <=> PPi + N(6)-dimethylallyladenosine(37) in tRNA
  26482, rxn49777; Rhea 26482, 26483, 26484, 26485; not balanced as written (CPDFORMERROR)
H2O + O2 + a secondary nitroalkane <=> H2O2 + Nitrite + a ketone
  26490, rxn49778; Rhea 26490, 26491, 26492, 26493
UDP-glucose + Delphinidin 3-O-(6''-O-malonyl)-beta-glucoside-3'-O-beta-glucoside => UDP + H+ + ternatin C5
  26502, rxn49779; dG'0 -17.8 +/- 0.5 kcal/mol (eQuilibrator); Rhea 26502, 26503, 26504, 26505
a (3R)-3-hydroxyacyl-CoA <=> H2O + a (2E)-enoyl-CoA
  26526, rxn49780; Rhea 26526, 26527, 26528, 26529
Formate + Sulfur-Acceptors <=> CO2 + H+ + Donor-H2
  27290, rxn49781; Rhea 27290, 27291, 27292, 27293; not balanced as written (CI:2)
H+ + D-glucose-6-phosphate + oxidized coenzyme F420-(gamma-L-Glu)(n) <=> 6-phospho-D-glucono-1-5-lactone + reduced coenzyme F420-(gamma-L-Glu)(n)
  27294, rxn49782; Rhea 27294, 27295, 27296, 27297; not balanced as written (CPDFORMERROR)
D-Proline + Sulfur-Acceptors <=> 3 H+ + 1-Pyrroline-2-carboxylate + Donor-H2
  27306, rxn49783; Rhea 27306, 27307, 27308, 27309; not balanced as written (CI:2)
O2 + 3-epi-6-Deoxocathasterone + reduced [NADPH--hemoprotein reductase] <=> H2O + H+ + 6-Deoxotyphasterol + oxidized [NADPH--hemoprotein reductase]
  27321, rxn49784; Rhea 27321, 27322, 27323, 27324; not balanced as written (CPDFORMERROR)
O2 + 22alpha-Hydroxy-5alpha-campestan-3-one + reduced [NADPH--hemoprotein reductase] <=> H2O + H+ + 3-Dehydro-6-deoxoteasterone + oxidized [NADPH--hemoprotein reductase]
  27325, rxn49785; Rhea 27325, 27326, 27327, 27328; not balanced as written (CPDFORMERROR)
O2 + 2 H+ + Progesterone + reduced 2[4Fe-4S]-[ferredoxin] <=> H2O + 15beta-Hydroxyprogesterone + oxidized 2[4Fe-4S]-[ferredoxin]
  27337, rxn49786; Rhea 27337, 27338, 27339, 27340; not balanced as written (CPDFORMERROR)
O2 + NH3 + H+ + Donor-H2 <=> H2O + Hydroxylamine + Sulfur-Acceptors
  27341, rxn49787; Rhea 27341, 27342, 27343, 27344; not balanced as written (CI:-2)
O2 + FMNH2 => H+ + D-Erythrose4-phosphate + Dimethylbenzimidazole + 5,6-dihydroxyuracil
  27345, rxn49788; Rhea 27345, 27346, 27347, 27348
H2O2 + 2 2-Imino-3-(7-chloroindol-3-yl)propanoate => 2 H2O + NH3 + H+ + 3,4-Bis(7-chloroindol-3-yl)pyrrole-2,5-dicarboxylate
  27393, rxn49789; Rhea 27393, 27394, 27395, 27396
H2O + Pyruvate + a ubiquinone <=> CO2 + Acetate + a ubiquinol
  27405, rxn49790; Rhea 27405, 27406, 27407, 27408; not balanced as written (CPDFORMERROR)
ProtoporphyrinogenIX + 3 a menaquinone <=> Protoporphyrin + 3 a menaquinol
  27409, rxn49791; Rhea 27409, 27410, 27411, 27412; not balanced as written (CPDFORMERROR)
H2O + Niacin + 2 Fe(III)-[cytochrome] <=> 2 H+ + 6-Hydroxynicotinate + 2 Fe(II)-[cytochrome]
  27417, rxn49792; Rhea 27417, 27418, 27419, 27420; not balanced as written (CPDFORMERROR)
H2O + a 1,2-diacyl-sn-glycero-3-phosphate <=> Phosphate + a 1,2-diacyl-sn-glycerol
  27429, rxn49793; Rhea 27429, 27430, 27431, 27432
H2O + DIACYLGLYCEROL-PYROPHOSPHATE <=> Phosphate + 2 H+ + a 1,2-diacyl-sn-glycero-3-phosphate
  27449, rxn49794; Rhea 27449, 27450, 27451, 27452
O2 + (+)-Columbianetin + reduced [NADPH--hemoprotein reductase] <=> 2 H2O + H+ + Acetone + Angelicin + oxidized [NADPH--hemoprotein reductase]
  27481, rxn49795; Rhea 27481, 27482, 27483, 27484; not balanced as written (CPDFORMERROR)
2 Sedoheptulose7-phosphate <=> D-Glycero-D-manno-heptose7-phosphate + D-glycero-alpha-D-manno-Heptose 7-phosphate
  27489, rxn49796; Rhea 27489, 27490, 27491, 27492
7,8-didemethyl-8-hydroxy-5-deazariboflavin + enolpyruvoyl-2-diphospho-5'-guanosine <=> H+ + GMP + dehydro coenzyme F420-0
  27510, rxn49797; MetaCyc RXN-8078; Rhea 27510, 27511, 27512, 27513
9 Isopentenyldiphosphate + (2Z,6E)-Farnesyl diphosphate => 9 PPi + di-trans,nona-cis-dodecaprenyl diphosphate
  27602, rxn49798; Rhea 27602, 27603, 27604, 27605
L-Serine + a 1,2-diacyl-sn-glycero-3-phosphoethanolamine <=> Aminoethanol + L-1-PHOSPHATIDYL-SERINE
  27606, rxn49799; Rhea 27606, 27607, 27608, 27609
10 Isopentenyldiphosphate + (2Z,6E)-Farnesyl diphosphate => 10 PPi + di-trans,deca-cis-tridecaprenyl diphosphate
  27614, rxn49800; Rhea 27614, 27615, 27616, 27617
11 Isopentenyldiphosphate + (2Z,6E)-Farnesyl diphosphate => 11 PPi + di-trans,undeca-cis-tetradecaprenyl diphosphate
  27618, rxn49801; Rhea 27618, 27619, 27620, 27621
7 Isopentenyldiphosphate + geranylgeranyl diphosphate => 7 PPi + H+ + tritrans,heptacis-Undecaprenyl diphosphate
  27622, rxn49802; Rhea 27622, 27623, 27624, 27625
Diphosphoryl hexaacyl lipid A + Undecaprenyl phosphate alpha-L-Ara4N <=> di-trans,poly-cis-Undecaprenyl phosphate + beta-L-Ara4N-lipid A (E. coli)
  27730, rxn49803; dG'0 1.5 +/- 0.0 kcal/mol (eQuilibrator); Rhea 27730, 27731, 27732, 27733
H+ + L-Cysteine => CO2 + Cysteamine
  27746, rxn49804; Rhea 27746, 27747, 27748, 27749
NAD + L-Idonate <=> NADH + H+ + L-Sorbosonate
  27818, rxn49805; dG'0 5.3 +/- 0.5 kcal/mol (eQuilibrator); Rhea 27818, 27819, 27820, 27821
Succinate + a menaquinone <=> Fumarate + a menaquinol
  27834, rxn49806; Rhea 27834, 27835, 27836, 27837; not balanced as written (CPDFORMERROR)
H2O + Caffeine + Ubiquinone-0 => 1,3,7-Trimethyluric acid + 2,3-dimethoxy-5-methyl-1,4-benzoquinol
  27902, rxn49807; Rhea 27902, 27903, 27904, 27905
Pyrroloquinoline-quinone + L-Inositol => 2-Inosose + PQQH2
  27962, rxn49808; Rhea 27962, 27963, 27964, 27965
S-Adenosyl-L-methionine + isothiocyanate <=> S-Adenosyl-homocysteine + methyl thiocyanate
  28014, rxn49809; Rhea 28014, 28015, 28016, 28017
H2O + dADP + trdox <=> ADP + thioredoxin-dithiol
  28034, rxn49810; Rhea 28034, 28035, 28036, 28037; not balanced as written (CPDFORMERROR)
aldehydo-L-lyxose <=> L-Lyxulose
  28058, rxn49811; dG'0 1.4 +/- 0.7 kcal/mol (eQuilibrator); Rhea 28058, 28059, 28060, 28061
2 H2O2 + Reactive Blue 5 => 2 H2O + 2 H+ + Phthalate + 3-[(4-amino-6-chloro-1,3,5-triazin-2-yl)amino]benzenesulfonate + 2,2'-disulfonyl azobenzene
  28086, rxn49812; Rhea 28086, 28087, 28088, 28089
streptothricin D acid => H2O + streptothricin D
  28142, rxn49813; Rhea 28142, 28143, 28144, 28145
O2 + Geranylhy droquinone + reduced [NADPH--hemoprotein reductase] <=> H2O + H+ + 3''-Hydroxy-geranylhydroquinone + oxidized [NADPH--hemoprotein reductase]
  28146, rxn49814; Rhea 28146, 28147, 28148, 28149; not balanced as written (CPDFORMERROR)
2 ADP + 2 Phosphate + chlorophyllide a + oxidized 2[4Fe-4S]-[ferredoxin] <=> 2 H2O + 2 ATP + protochlorophyllide a + reduced 2[4Fe-4S]-[ferredoxin]
  28202, rxn49815; Rhea 28202, 28203, 28204, 28205; not balanced as written (CPDFORMERROR)
Prostaglandin H2 + thioredoxin-dithiol <=> PGF2a + trdox
  28214, rxn49816; Rhea 28214, 28215, 28216, 28217; not balanced as written (CPDFORMERROR)
2 O2 + 5-Epiaristolochene + 2 reduced [NADPH--hemoprotein reductase] <=> 2 H2O + 2 H+ + Capsidiol + 2 oxidized [NADPH--hemoprotein reductase]
  28226, rxn49817; Rhea 28226, 28227, 28228, 28229; not balanced as written (CPDFORMERROR)
O2 + Germacrene A acid + reduced [NADPH--hemoprotein reductase] <=> 2 H2O + Costunolide + oxidized [NADPH--hemoprotein reductase]
  28230, rxn49818; Rhea 28230, 28231, 28232, 28233; not balanced as written (CPDFORMERROR)
O2 + Calycosin + reduced [NADPH--hemoprotein reductase] <=> 2 H2O + H+ + Pseudobaptigenin + oxidized [NADPH--hemoprotein reductase]
  28238, rxn49819; Rhea 28238, 28239, 28240, 28241; not balanced as written (CPDFORMERROR)
O2 + Pratensein + reduced [NADPH--hemoprotein reductase] <=> 2 H2O + H+ + 5-hydroxy-pseudobaptigenin + oxidized [NADPH--hemoprotein reductase]
  28242, rxn49820; Rhea 28242, 28243, 28244, 28245; not balanced as written (CPDFORMERROR)
S-Adenosyl-L-methionine + a 2-methoxy-6-all-trans-polyprenyl-1,4-benzoquinol <=> S-Adenosyl-homocysteine + H+ + a 6-methoxy-3-methyl-2-all-trans-polyprenyl-1,4-benzoquinol
  28286, rxn49821; Rhea 28286, 28287, 28288, 28289; not balanced as written (CPDFORMERROR)
Undecaprenyl diphospho N-acetyl-glucosamine + UDP-N-acetyl-beta-D-mannosaminouronate <=> UDP + H+ + N-Acetyl-beta-D-mannosaminuronosyl-(1->4)-N-acetyl-alpha-D-glucosaminyl-diphospho-ditrans,octacis-undecaprenol
  28366, rxn49822; dG'0 -2.0 +/- 0.5 kcal/mol (eQuilibrator); Rhea 28366, 28367, 28368, 28369
H2O + L-alanyl-gamma-D-glutamyl-meso-diaminoheptanedioate <=> meso-2,6-Diaminopimelate + L-alanine-D-glutamate
  28398, rxn49823; dG'0 -1.5 +/- 0.6 kcal/mol (eQuilibrator); Rhea 28398, 28399, 28400, 28401
O2 + 2-methylbutanal oxime + reduced [NADPH--hemoprotein reductase] <=> 2 H2O + H+ + 2-Hydroxy-2-methylbutyronitriles + oxidized [NADPH--hemoprotein reductase]
  28422, rxn49824; Rhea 28422, 28423, 28424, 28425; not balanced as written (CPDFORMERROR)
Allulose 6-phosphate <=> CPD-15709
  28426, rxn49825; dG'0 -0.0 +/- 0.0 kcal/mol (eQuilibrator); Rhea 28426, 28427, 28428, 28429
D-allose 6-phosphate <=> Allulose 6-phosphate
  28430, rxn49826; dG'0 -0.6 +/- 0.1 kcal/mol (eQuilibrator); Rhea 28430, 28431, 28432, 28433
Myristoyl-ACP + KDO2-(palmitoleoyl)-lipid IVA <=> ACP + cold adapted KDO(2)-lipid (A)
  28434, rxn49827; Rhea 28434, 28435, 28436, 28437
H2O + Methyl sulfide + a menaquinone <=> DMSO + a menaquinol
  28494, rxn49828; Rhea 28494, 28495, 28496, 28497; not balanced as written (CPDFORMERROR)
ADP-L-glycero-D-manno-heptose + heptosyl-kdo2-lipidA => ADP + H+ + L-alpha-D-Hep-(1->3)-L-alpha-D-Hep-(1->5)-[alpha-Kdo-(2->4)]-alpha-Kdo-(2->6)-lipid A
  28538, rxn49829; Rhea 28538, 28539, 28540, 28541
alpha-D-Glucose <=> alpha-D-fructofuranose
  28546, rxn49830; dG'0 -0.1 +/- 0.2 kcal/mol (openTECR); MetaCyc GLUCISOM-RXN; Rhea 28546, 28547, 28548, 28549
2 O2 + L-Isoleucine + 2 reduced [NADPH--hemoprotein reductase] <=> 3 H2O + CO2 + 2 H+ + 2-methylbutanal oxime + 2 oxidized [NADPH--hemoprotein reductase]
  28602, rxn49831; Rhea 28602, 28603, 28604, 28605; not balanced as written (CPDFORMERROR)
2 O2 + L-Valine + 2 reduced [NADPH--hemoprotein reductase] <=> 3 H2O + CO2 + 2 H+ + Isobutyraldehyde oxime + 2 oxidized [NADPH--hemoprotein reductase]
  28606, rxn49832; Rhea 28606, 28607, 28608, 28609; not balanced as written (CPDFORMERROR)
NADPH + O2 + H+ + 2-methylbutyronitrile => H2O + NADP + 2-Hydroxy-2-methylbutyronitriles
  28618, rxn49833; Rhea 28618, 28619, 28620, 28621
O2 + (-)-premnaspirodiene + reduced [NADPH--hemoprotein reductase] <=> H2O + H+ + Solavetivol + oxidized [NADPH--hemoprotein reductase]
  28623, rxn49834; Rhea 28623, 28624, 28625, 28626; not balanced as written (CPDFORMERROR)
O2 + Solavetivol + reduced [NADPH--hemoprotein reductase] <=> 2 H2O + H+ + Solavetivone + oxidized [NADPH--hemoprotein reductase]
  28627, rxn49835; Rhea 28627, 28628, 28629, 28630; not balanced as written (CPDFORMERROR)
2 ATP + 2 Vitamin B12r + Reduced electron-transferring flavoprotein <=> 3 H+ + 2 Triphosphate + 2 adenosylcob(III)alamin + oxidized [electron-transfer flavoprotein]
  28671, rxn49836; Rhea 28671, 28672, 28673, 28674; not balanced as written (CPDFORMERROR)
S-Dihydroorotate + a ubiquinone <=> Orotate + a ubiquinol
  28691, rxn49837; Rhea 28691, 28692, 28693, 28694; not balanced as written (CPDFORMERROR)
Glycerol-3-phosphate + a ubiquinone <=> Glycerone-phosphate + a ubiquinol
  28755, rxn49841; Rhea 28755, 28756, 28757, 28758; not balanced as written (CPDFORMERROR)
dTDP-4-acetamido-4,6-dideoxy-D-galactose + N-Acetyl-beta-D-mannosaminuronosyl-(1->4)-N-acetyl-alpha-D-glucosaminyl-diphospho-ditrans,octacis-undecaprenol <=> H+ + dTDP + Undecaprenyl-diphospho N-acetylglucosamine-N-acetylmannosaminuronate-N-acetamido-4,6-dideoxy-D-galactose
  28759, rxn49842; dG'0 -4.0 +/- 0.7 kcal/mol (eQuilibrator); Rhea 28759, 28760, 28761, 28762
O2 + Nitroethane <=> H+ + Acetaldehyde + Nitrite + chemical entity
  28767, rxn49843; Rhea 28767, 28768, 28769, 28770; not balanced as written (CPDFORMERROR)
(2E)-Hexadecenoyl-CoA <=> 16:1-delta9-CoA
  28771, rxn49844; dG'0 0.0 +/- 0.0 kcal/mol (eQuilibrator); Rhea 28771, 28772, 28773, 28774
O2 + Dinoflagellate luciferin <=> H2O + H+ + Oxidized dinoflagellate luciferin + Sulfur-Acceptors
  28775, rxn49845; Rhea 28775, 28776, 28777, 28778; not balanced as written (MI:H:1/R:1|CI:1)
ATP + 4-Hydroxy-L-threonine <=> ADP + H+ + 4-(Phosphonooxy)-threonine
  28787, rxn49846; dG'0 -2.7 +/- 0.4 kcal/mol (eQuilibrator); Rhea 28787, 28788, 28789, 28790
NADP + H+ + 2 a Fe(II)-siderophore <=> NADPH + 2 a Fe(III)-siderophore
  28795, rxn49847; Rhea 28795, 28796, 28797, 28798; not balanced as written (CPDFORMERROR)
H2O + L-prolinylglycine => Glycine + L-Proline
  28799, rxn49848; Rhea 28799, 28800, 28801, 28802
H2O + L-ascorbate 6-phosphate <=> 3-keto-L-gulonate-6-phosphate
  28803, rxn49849; Rhea 28803, 28804, 28805, 28806
Formate + H+ + a menaquinone <=> CO2 + a menaquinol
  29063, rxn49853; Rhea 29063, 29064, 29065, 29066; not balanced as written (CPDFORMERROR)
Formate + H+ + Menaquinone 8 <=> CO2 + Menaquinol 8
  29067, rxn49854; Rhea 29067, 29068, 29069, 29070
Formate + H+ + a ubiquinone <=> CO2 + a ubiquinol
  29071, rxn49855; Rhea 29071, 29072, 29073, 29074; not balanced as written (CPDFORMERROR)
Nitrate + a ubiquinol <=> H2O + Nitrite + a ubiquinone
  29119, rxn49860; Rhea 29119, 29120, 29121, 29122; not balanced as written (CPDFORMERROR)
Nitrate + a menaquinol <=> H2O + Nitrite + a menaquinone
  29127, rxn49862; Rhea 29127, 29128, 29129, 29130; not balanced as written (CPDFORMERROR)
H+ + Nitrate + Menaquinol 8 => H2O + Nitrite + Menaquinone 8
  29131, rxn49863; Rhea 29131, 29132, 29133, 29134
2 O2 + a ubiquinol <=> 2 H+ + 2 O2- + a ubiquinone
  29171, rxn49872; Rhea 29171, 29172, 29173, 29174; not balanced as written (CPDFORMERROR)
2 O2 + a menaquinol <=> 2 H+ + 2 O2- + a menaquinone
  29179, rxn49873; Rhea 29179, 29180, 29181, 29182; not balanced as written (CPDFORMERROR)
S-Dihydroorotate + a menaquinone <=> Orotate + a menaquinol
  29195, rxn49874; Rhea 29195, 29196, 29197, 29198; not balanced as written (CPDFORMERROR)
Glycerol-3-phosphate + a menaquinone <=> Glycerone-phosphate + a menaquinol
  29219, rxn49876; Rhea 29219, 29220, 29221, 29222; not balanced as written (CPDFORMERROR)
NADH + H+ + a menaquinone <=> NAD + a menaquinol
  29235, rxn49877; Rhea 29235, 29236, 29237, 29238; not balanced as written (CPDFORMERROR)
H+ + (CH3)3NO + a menaquinol <=> H2O + (CH3)3N + a menaquinone
  29271, rxn49878; Rhea 29271, 29272, 29273, 29274; not balanced as written (CPDFORMERROR)
ATP + CoA + 3-oxocholest-4-en-26-oate <=> PPi + AMP + (25S)-3-oxocholest-4-en-26-oyl-CoA
  29291, rxn49879; dG'0 -2.8 +/- 0.4 kcal/mol (eQuilibrator); Rhea 29291, 29292, 29293, 29294
O2 + 2-Octaprenyl3-methyl-6-methoxy- 1,4-benzoquinol + Donor-H2 <=> H2O + 2-Octaprenyl-3-methyl-5-hydroxy-6-methoxy-1,4-benzoquinone + Sulfur-Acceptors
  29403, rxn49880; Rhea 29403, 29404, 29405, 29406
H2O + Farnesyldiphosphate <=> PPi + patchoulol
  29503, rxn49881; Rhea 29503, 29504, 29505, 29506
GDP-mannose + beta-D-Man-(1->4)-beta-D-GlcNAc-(1->4)-alpha-D-GlcNAc-diphosphodolichol <=> GDP + H+ + alpha-D-Man-(1->3)-beta-D-Man-(1->4)-beta-D-GlcNAc-(1->4)-alpha-D-GlcNAc-diphosphodolichol
  29515, rxn49882; Rhea 29515, 29516, 29517, 29518; not balanced as written (CPDFORMERROR)
GDP-mannose + alpha-D-Man-(1->3)-beta-D-Man-(1->4)-beta-D-GlcNAc-(1->4)-alpha-D-GlcNAc-diphosphodolichol <=> GDP + H+ + alpha-D-Man-(1->3)-[alpha-D-Man-(1->6)]-beta-D-Man-(1->4)-beta-D-GlcNAc-(1->4)-alpha-D-GlcNAc-diphosphodolichol
  29519, rxn49883; Rhea 29519, 29520, 29521, 29522; not balanced as written (CPDFORMERROR)
2 GDP-mannose + alpha-D-Man-(1->3)-[alpha-D-Man-(1->6)]-beta-D-Man-(1->4)-beta-D-GlcNAc-(1->4)-alpha-D-GlcNAc-diphosphodolichol <=> 2 GDP + 2 H+ + alpha-D-Man-(1->2)-alpha-D-Man-(1->2)-alpha-D-Man-(1->3)-[alpha-D-Man-(1->6)]-beta-D-Man-(1->4)-beta-D-GlcNAc-(1->4)-alpha-D-GlcNAc-diphosphodolichol
  29523, rxn49884; Rhea 29523, 29524, 29525, 29526; not balanced as written (CPDFORMERROR)
Dolichyl beta-D-mannosyl phosphate + alpha-D-Man-(1->2)-alpha-D-Man-(1->2)-alpha-D-Man-(1->3)-[alpha-D-Man-(1->6)]-beta-D-Man-(1->4)-beta-D-GlcNAc-(1->4)-alpha-D-GlcNAc-diphosphodolichol <=> H+ + Dolichyl phosphate + alpha-D-Man-(1->2)-alpha-D-Man-(1->2)-alpha-D-Man-(1->3)-[alpha-D-Man-(1->3)-alpha-D-Man-(1->6)]-beta-D-Man-(1->4)-beta-D-GlcNAc-(1->4)-alpha-D-GlcNAc-diphosphodolichol
  29527, rxn49885; Rhea 29527, 29528, 29529, 29530; not balanced as written (CPDFORMERROR)
Dolichyl beta-D-mannosyl phosphate + alpha-D-Man-(1->2)-alpha-D-Man-(1->2)-alpha-D-Man-(1->3)-[alpha-D-Man-(1->3)-alpha-D-Man-(1->6)]-beta-D-Man-(1->4)-beta-D-GlcNAc-(1->4)-alpha-D-GlcNAc-diphosphodolichol <=> H+ + Dolichyl phosphate + alpha-D-Man-(1->2)-alpha-D-Man-(1->2)-alpha-D-Man-(1->3)-[alpha-D-Man-(1->2)-alpha-D-Man-(1->3)-alpha-D-Man-(1->6)]-beta-D-Man-(1->4)-beta-D-GlcNAc-(1->4)-alpha-D-GlcNAc-diphosphodolichol
  29531, rxn49886; Rhea 29531, 29532, 29533, 29534; not balanced as written (CPDFORMERROR)
Dolichyl beta-D-mannosyl phosphate + alpha-D-Man-(1->2)-alpha-D-Man-(1->2)-alpha-D-Man-(1->3)-[alpha-D-Man-(1->2)-alpha-D-Man-(1->3)-alpha-D-Man-(1->6)]-beta-D-Man-(1->4)-beta-D-GlcNAc-(1->4)-alpha-D-GlcNAc-diphosphodolichol <=> H+ + Dolichyl phosphate + alpha-D-Man-(1->2)-alpha-D-Man-(1->2)-alpha-D-Man-(1->3)-[alpha-D-Man-(1->2)-alpha-D-Man-(1->3)-[alpha-D-Man-(1->6)]-alpha-D-Man-(1->6)]-beta-D-Man-(1->4)-beta-D-GlcNAc-(1->4)-alpha-D-GlcNAc-diphosphodolichol
  29535, rxn49887; Rhea 29535, 29536, 29537, 29538; not balanced as written (CPDFORMERROR)
Dolichyl beta-D-mannosyl phosphate + alpha-D-Man-(1->2)-alpha-D-Man-(1->2)-alpha-D-Man-(1->3)-[alpha-D-Man-(1->2)-alpha-D-Man-(1->3)-[alpha-D-Man-(1->6)]-alpha-D-Man-(1->6)]-beta-D-Man-(1->4)-beta-D-GlcNAc-(1->4)-alpha-D-GlcNAc-diphosphodolichol <=> H+ + Dolichyl phosphate + alpha-D-Man-(1->2)-alpha-D-Man-(1->2)-alpha-D-Man-(1->3)-[alpha-D-Man-(1->2)-alpha-D-Man-(1->3)-[alpha-D-Man-(1->2)-alpha-D-Man-(1->6)]-alpha-D-Man-(1->6)]-beta-D-Man-(1->4)-beta-D-GlcNAc-(1->4)-alpha-D-GlcNAc-diphosphodolichol
  29539, rxn49888; Rhea 29539, 29540, 29541, 29542; not balanced as written (CPDFORMERROR)